Oxprenolol
Meleagris gallopavo, Comparative Toxicogenomics Database, MeSH D010096

Effects on cell and tissue processes:
- Oxprenolol results in decreased cell population proliferation, in Tunica Intima (PMID 1974839)
